1-deoxy-D-xylulose 5-phosphate biosynthesis in Vibrio atlanticus (strain LGP32) (Vibrio splendidus (strain Mel32))

Class: Metabolic intermediate biosynthesis

Sub-pathway: 1-deoxy-D-xylulose 5-phosphate from D-glyceraldehyde 3-phosphate and pyruvate
Step 1 of 1: 1-deoxy-D-xylulose-5-phosphate synthase, gene dxs (VS_2406), UniProt B7VJA1, EC 2.2.1.7
  D-glyceraldehyde 3-phosphate + pyruvate + H(+) = 1-deoxy-D-xylulose 5-phosphate + CO2 [RHEA:12605]
  Cofactors: Mg(2+), thiamine diphosphate
  Function: Catalyzes the acyloin condensation reaction between C atoms 2 and 3 of pyruvate and glyceraldehyde 3-phosphate to yield 1-deoxy-D-xylulose-5-phosphate (DXP).
  Evidence for the pathway: by sequence model
